Cyclohex-1-ene-1-carbonyl-CoA + H2O <=> 2-Hydroxycyclohexane-1-carbonyl-CoA
KEGG reaction R05600

## Equation
Cyclohex-1-ene-1-carbonyl-CoA + H2O <=> 2-Hydroxycyclohexane-1-carbonyl-CoA

## Compounds
- H2O (C00001, H2O)
- Cyclohex-1-ene-1-carbonyl-CoA (C09811, C28H44N7O17P3S)
- 2-Hydroxycyclohexane-1-carbonyl-CoA (C09812, C28H46N7O18P3S)

## Substrate-product pairs
- Cyclohex-1-ene-1-carbonyl-CoA / 2-Hydroxycyclohexane-1-carbonyl-CoA (RC02034)

## Pathways
- Benzoate degradation (map00362)
- Metabolic pathways (map01100)
- Microbial metabolism in diverse environments (map01120)
- Degradation of aromatic compounds (map01220)

## Modules
- Benzoate degradation, cyclohexanecarboxylic acid =>pimeloyl-CoA (M00540)

## Enzymes
- (EC 4.2.1.-)

## Orthologs
- cyclohex-1-ene-1-carboxyl-CoA hydratase (badK, K07534)

## Comment
- BadK
